# Saturated fatty acyl-carnitines

SwissLipids class SLM:000508867.
Parent class: Fatty acyl-carnitines
Formula: C8H14NO4R
SMILES: C([C@@H](CC([O-])=O)OC(=O)*)[N+](C)(C)C
ChEBI: CHEBI:133445
Lipid structures in the class: 11